Pathway figure: Proposed wiring diagram of exit from mitosis homologues in A
Paper: Regulation of exit from mitosis in multinucleate Ashbya gossypii cells relies on a minimal network of genes. Mark R. Finlayson, et al. Mol Biol Cell. 2011 Sep 1;22(17):3081-3093. PMC3164456, F10
Automatic matches of the figure's words to Homo sapiens gene names (unchecked): CDK20, CDK3, CDK19, CDK7, CDKL3, CDK9, CDK8, CDK5, CDK4, CDK2, CDKL4, CDK11A, CDKL2, CDK1, CDK11B, CDK6, CDK16, CDK10, CDK14, CDK18, CDKL5, CDK15, CDK12, CDK17, CDK13, CDKL1

Caption: Proposed wiring diagram of exit from mitosis homologues in A. gossypii; based on S. cerevisiae model and minimally reduced by nodes and connections that are suggested to be ruled out by experimental data. Of interest, calculated sequence identity values for all genes in the system are either particularly high (>70%) or rather low (<50%) with no values in between (Supplemental Figure S1). This pattern may indicate points of particularly high evolutionary pressure on the system. To a certain degree high identity values reflect areas of the network map that are likely to be conserved: The only highly conserved FEAR homologues are all part of the putative PP2AAgCdc55 phosphatase. Of the MEN, the cascade components AgTem1, AgDbf2/Dbf20, and AgMob1 are strongly conserved. During evolution the cellular function of this signaling group has largely been modified by altering upstream and downstream elements and not the pathway itself.
